Pathway figure: The carotenoid biosynthetic pathway in the crtD− mutant R
Paper: A Rapid Method for the Extraction and Analysis of Carotenoids and Other Hydrophobic Substances Suitable for Systems Biology Studies with Photosynthetic Bacteria. Judit Bóna-Lovász, et al. Metabolites. 2013 Dec;3(4):912-930. PMC3937835, F2

Caption: (A) The carotenoid biosynthetic pathway in the crtD− mutant R. rubrum ST4. The central pathway (shown in black) represents the linear sequence of metabolic reactions as established for the wild-type pathway to spirilloxanthin [,], but lacking the 3,4- and 3′,4′-dehydrogenation steps catalyzed by CrtD []. The minor pathways, the alternative spheroidene pathway and the 3,4-didehydrolycopene pathway, are shown in the red and green boxes, respectively. The putative CrtI branch points linking the major and minor pathways are indicated. (B) The wild-type carotenoid biosynthetic pathway following the intermediate, rhodopin, is shown in the blue box.
